MNXR182147: nitrate-inducible formate dehydrogenase

Reaction: ubiquinone-8 + H(+) + formate = CO2 + ubiquinol-8
Mass and charge balanced.
EC numbers: 1.1.5.6 (Transferred entry: 1.17.5.3)

The same reaction in each source database:
- ModelSEED rxn37050 (nitrate-inducible formate dehydrogenase; FDH-N; Fdh-N; FdnGHI; RXN-11237.c.metaexp.CPD-9956_UBIQUINONE-8; formate dehydrogenase N; formate dehydrogenase-N; formate:quinone oxidoreductase; nitrate inducible Fdn; nitrate inducible formate dehydrogenase): Formate + H+ + Ubiquinone-8 = CO2 + Ubiquinol-8
